microRNA: hsa-miR-512-5p
Species: Homo sapiens
Database: miRTarBase
Content: experimentally tested microRNA to target interactions; genes are those of the organism named

Repressed targets with strong evidence (5):
- MCL1 (MCL1 apoptosis regulator, BCL2 family member): qRT-PCR, Luciferase reporter assay, Western blot (site GCAGGUGGUCUAAGUGCUGACUG, GCAGGUGGUCUAAGUCGAAUCCU); PMID 19503096
- TEAD4 (TEA domain transcription factor 4): Western blot, Luciferase reporter assay, Microarray; PMID 25591738
- TERT (telomerase reverse transcriptase): Immunohistochemistry, Luciferase reporter assay, Microarray, qRT-PCR, Western blot (site CAUGUCCGGCUGAAGGCUGAGUG, CAUGUCCGGCUGAAGGAGAATAC); PMID 26258591
- JAG1 (jagged canonical Notch ligand 1): In situ hybridization, Luciferase reporter assay, qRT-PCR, Western blotting (site UGUCUUCUGCCACCCU); PMID 33795521
- CDKN1A (cyclin dependent kinase inhibitor 1A): Luciferase reporter assay, qRT-PCR, Western blot (site GGCUGAG, CCGACUC); PMID 26648284

Weak evidence from HITS-CLIP, PMID 19536157 (5):
DCP2, PCLAF, SPRTN, UGT2B4, VWA2

Weak evidence from HITS-CLIP, PMID 23313552 (14):
- C5AR2 (complement C5a receptor 2)
- CACNG8 (calcium voltage-gated channel auxiliary subunit gamma 8)
- CD164 (CD164 molecule)
- CXorf38 (chromosome X open reading frame 38)
- GEMIN4 (gem nuclear organelle associated protein 4)
- GNS (glucosamine (N-acetyl)-6-sulfatase)
- NAP1L4 (nucleosome assembly protein 1 like 4)
- PER2 (period circadian regulator 2)
- SHOC2 (SHOC2 leucine rich repeat scaffold protein)
- SLC27A1 (solute carrier family 27 member 1)
- SLX4IP (SLX4 interacting protein)
- SOAT1 (sterol O-acyltransferase 1)
- TMED4 (transmembrane p24 trafficking protein 4)
- ZBTB8B (zinc finger and BTB domain containing 8B)

Weak evidence from HITS-CLIP, PMID 23706177 (2):
- ZNF584 (zinc finger protein 584)
- RFC2 (replication factor C subunit 2)

Weak evidence from HITS-CLIP, PMID 23824327 (35):
TTR PAG1 CRK ARL3 UGGT1 CBFA2T2 ZNF581 SEC14L4 LIPC CLPB WSB1 MPV17L CENPN GPR75 ABHD17B PPEF2 ZNF585B TIAL1 ZNF891 ZNF724 ZNF583 ZNF770 NRXN3 PANK3 MRPS16
PDPN OGFRL1 TMEM134 ZNF783 MIDEAS RRM2 ZNF451 PLAAT3 DCTN6 RAET1E

Weak evidence from HITS-CLIP, PMID 27418678 (1):
- KCNJ5 (potassium inwardly rectifying channel subfamily J member 5)

Weak evidence from Microarray, PMID 23807165 (8):
BCL2L2, CCNL2, CDK3, CDK6, CEND1, CTNNB1, NOTCH3, TAB3

Weak evidence from PAR-CLIP, PMID 20371350 (5):
BKGD, PTMA, ANP32E, OGT, NAT10

Weak evidence from PAR-CLIP, PMID 21572407 (6):
IBA57, SELENOH, SLC2A5, ARIH1, BICD2, ZNF410

Weak evidence from PAR-CLIP, PMID 22012620 (2):
BRIX1, FCGR2A

Weak evidence from PAR-CLIP, PMID 22291592 (3):
- BAZ2A (bromodomain adjacent to zinc finger domain 2A)
- GPRC5B (G protein-coupled receptor class C group 5 member B)
- TMEM119 (transmembrane protein 119)

Weak evidence from PAR-CLIP, PMID 23446348 (3):
FKBP5, MYLIP, PHAX

Weak evidence from PAR-CLIP, PMID 23592263 (10):
- CDC25A (cell division cycle 25A)
- CDH6 (cadherin 6)
- CTPS2 (CTP synthase 2)
- GON7 (GON7 subunit of KEOPS complex)
- HSP90B1 (heat shock protein 90 beta family member 1)
- MAT2A (methionine adenosyltransferase 2A)
- MTMR10 (myotubularin related protein 10)
- SNAP23 (synaptosome associated protein 23)
- SRGAP1 (SLIT-ROBO Rho GTPase activating protein 1)
- VHL (von Hippel-Lindau tumor suppressor)

Weak evidence from PAR-CLIP, PMID 24398324 (2):
FOXP1, SACK1C

Weak evidence from PAR-CLIP, PMID 26701625 (11):
- DUSP4 (dual specificity phosphatase 4)
- PLCD3 (phospholipase C delta 3)
- HOOK3 (hook microtubule tethering protein 3)
- DR1 (down-regulator of transcription 1)
- DOT1L (DOT1 like histone lysine methyltransferase)
- CLEC17A (C-type lectin domain containing 17A)
- H2AC11 (H2A clustered histone 11)
- PRR14L (proline rich 14 like)
- SRF (serum response factor)
- ELFN2 (extracellular leucine rich repeat and fibronectin type III domain containing 2)
- MYC (MYC proto-oncogene, bHLH transcription factor)

Weak evidence from PAR-CLIP, PMID 27292025 (25):
- ARHGEF39 (Rho guanine nucleotide exchange factor 39)
- BRIP1 (BRCA1 interacting DNA helicase 1)
- CCDC198 (coiled-coil domain containing 198)
- CDC14B (cell division cycle 14B)
- DTWD2 (DTW motif tRNA-uridine aminocarboxypropyltransferase 2)
- GGCX (gamma-glutamyl carboxylase)
- GPR37L1 (G protein-coupled receptor 37 like 1)
- IRAK2 (interleukin 1 receptor associated kinase 2)
- LPXN (leupaxin)
- MCM9 (minichromosome maintenance 9 homologous recombination repair factor)
- MISO1 (mitochondrial inner membrane subdomain organizer 1)
- MTPAP (mitochondrial poly(A) polymerase)
- NAA10 (N-alpha-acetyltransferase 10, NatA catalytic subunit)
- NUCB1 (nucleobindin 1)
- POFUT2 (protein O-fucosyltransferase 2)
- RASSF9 (Ras association domain family member 9)
- SETD9 (SET domain containing 9)
- TBCCD1 (TBCC domain containing 1)
- TIMELESS (timeless circadian regulator)
- TRMT2B (tRNA methyltransferase 2B)
- ZNF101 (zinc finger protein 101)
- ZNF124 (zinc finger protein 124)
- ZNF394 (zinc finger protein 394)
- ZNF440 (zinc finger protein 440)
- ZNF699 (zinc finger protein 699)
